Uptake reactions (Acids) in an organism that the file does not name
Subsystem of OptFlux repository model iWV1314, a genome-scale metabolic model of an organism that the file does not name. It holds 19 reactions.

Boundary reactions, extracellular, closed by default: fumarate_C4H4O4; citrate_C6H8O7; itaconate_C5H6O4; isocitrate_C6H8O7; 2-oxoglutarate_C5H6O5; (S)-malate_C4H6O5; oxaloacetate_C4H4O5; oxalate_C2H2O4; pyruvate_C3H4O3; (S)-lactate_C3H6O3; (R)-lactate_C3H6O3; D-gluconate_C6H12O7; D-galacturonate_C6H10O7; D-galactonate_C6H12O7; formate_CH2O2; acetate_C2H4O2; succinate_C4H6O4; propionate_C3H6O2; tartrate_C4H5O6.